MNXR147863: aliphatic amide hydro-lyase

Reaction: an aliphatic primary amide (MNXM6172) = Nitrile (MNXM728772) + H2O (WATER)
Not balanced or not checked.
Compounds:
- an aliphatic primary amide (MNXM6172; chebi:65285), CH2NO*, charge 0, SMILES [*]C(N)=O
- Nitrile (MNXM728772; keggC:C00726), CN*, charge 0, SMILES [*]C#N
- H2O (WATER; mnx:WATER), H2O, charge 0, SMILES [H]O[H]
EC numbers: 4.2.1.84 (nitrile hydratase)

The same reaction in each source database:
- KEGG R02826 (aliphatic amide hydro-lyase): Aliphatic amide <=> Nitrile + H2O
